MNXR95506: N-acetyllactosaminide beta-1,3-N-acetylglucosaminyltransferase, Golgi apparatus

Reaction: UDP (MNXM1102128) + Keratan sulfate I biosynthesis, precursor 19 (MNXM11955) = UDP-N-acetyl-alpha-D-glucosamine (MNXM1104529) + Keratan sulfate I biosynthesis, precursor 18 (MNXM11954)
Not balanced or not checked.

The same reaction in each source database:
- BiGG AG13T10g (N-acetyllactosaminide beta-1,3-N-acetylglucosaminyltransferase, Golgi apparatus): H+ + Keratan sulfate I biosynthesis, precursor 19 + UDP C9H11N2O12P2 = Keratan sulfate I biosynthesis, precursor 18 + UDP-N-acetyl-D-glucosamine
